Pathway figure: p130Cas/BCAR1 and p140Cap/SRCIN1 Adaptors: The Yin Yang in Breast Cancer?
Paper: p130Cas/BCAR1 and p140Cap/SRCIN1 Adaptors: The Yin Yang in Breast Cancer?. Giorgia Centonze, et al. Front Cell Dev Biol. 2021;9:729093. PMC8542790, F1

Caption: Activation of Erk1/2 MAPK and Akt pathways by p130Cas. p130Cas may activate AKT through the Src/PI3K axis. p130Cas association with Crk and C3G induces GTPases activation, leading to the upregulation of the MAPK pathway.
